L-arabinokinase
EC 2.7.1.46
Class: Transferases > Transferring phosphorus-containing groups > Phosphotransferases with an alcohol group as acceptor
Systematic name: ATP:L-arabinose 1-phosphotransferase
Also called: L-arabinokinase (phosphorylating)

Reaction
ATP + L-arabinose = ADP + beta-L-arabinose 1-phosphate

Reactions in KEGG
ATP + L-Arabinose <=> ADP + beta-L-Arabinose 1-phosphate (R01754)

Substrates
ATP; L-arabinose

Products
ADP; beta-L-arabinose 1-phosphate

Pathways
Amino sugar and nucleotide sugar metabolism (map00520)
Metabolic pathways (map01100)

Orthologs
L-arabinokinase (K12446): Arabidopsis AT3G42850, ARA1

History
EC 2.7.1.46 created 1965

References
NEUFELD EF et al. Phosphorylation of D-galactose and L-arabinose by extracts from Phaseolus aureus seedlings. J Biol Chem 235:906-9 (1960) PMID:14426659
